Arbutin
Mus musculus, Comparative Toxicogenomics Database, MeSH D001104

Arbutin results in increased expression of protein:
- Esr2, Fshb, Gper1 (PMID 29360751)

Arbutin results in decreased activity of protein:
- Tyr (PMID 22705713)

Arbutin results in decreased expression of mRNA:
- Tyr (PMID 21071833)

Effects on cell and tissue processes:
- Arbutin results in increased estrogen secretion, in Serum (PMID 29360751)
- Arbutin inhibits the reaction [1-Methyl-3-isobutylxanthine results in increased positive regulation of melanin biosynthetic process], in Skin, Cells, Cultured (PMID 21972008)
- Arbutin inhibits the reaction [POMC protein alternative form results in increased positive regulation of melanin biosynthetic process], in Skin, Cells, Cultured (PMID 21972008)
- Arbutin inhibits the reaction [POMC protein alternative form results in increased positive regulation of tyrosinase activity], in Skin, Cells, Cultured (PMID 21972008)
